MNXR151196: Polyphosphoinositide phosphatase

Reaction: 1-Phosphatidyl-1D-myo-inositol 3-phosphate (MNXM726045) + phosphate (MNXM9) = 1-Phosphatidyl-1D-myo-inositol 3,5-bisphosphate (MNXM731564) + H2O (WATER)
Mass and charge balanced.
Compounds:
- 1-Phosphatidyl-1D-myo-inositol 3-phosphate (MNXM726045; seedM:cpd12572), C11H15O16P2*2, charge -3, SMILES [*]C(=O)OC[C@H](COP(=O)([O-])O[C@@H]1[C@H](O)[C@H](OP(=O)([O-])[O-])[C@@H](O)[C@H](O)[C@H]1O)OC([*])=O
- phosphate (MNXM9; chebi:43474), HO4P, charge -2, SMILES [H]OP(=O)([O-])[O-]
- 1-Phosphatidyl-1D-myo-inositol 3,5-bisphosphate (MNXM731564; seedM:cpd13384), C11H14O19P3*2, charge -5, SMILES [*]C(=O)OC[C@H](COP(=O)([O-])O[C@@H]1[C@H](O)[C@H](OP(=O)([O-])[O-])[C@@H](O)[C@H](OP(=O)([O-])[O-])[C@H]1O)OC([*])=O
- H2O (WATER; mnx:WATER), H2O, charge 0, SMILES [H]O[H]

The same reaction in each source database:
- ModelSEED rxn12947 (Polyphosphoinositide phosphatase; FIG4): H2O + 1-Phosphatidyl-1D-myo-inositol 3,5-bisphosphate = Phosphate + 1-Phosphatidyl-1D-myo-inositol 3-phosphate
